OAS3: innate immunity interactions
Curated in InnateDB. Organism: Homo sapiens.

- Complex of 11 interactors (physical association). anti tag coimmunoprecipitation, epithelial cell, embryonic kidney cell line, PMID 21903422
- Complex of 13 interactors (physical association). anti tag coimmunoprecipitation, epithelial cell, embryonic kidney cell line, PMID 21903422